Isopentenyl diphosphate biosynthesis via DXP pathway in Chlamydia caviae (strain ATCC VR-813 / DSM 19441 / 03DC25 / GPIC) (Chlamydophila caviae)

Class: Isoprenoid biosynthesis

Sub-pathway: isopentenyl diphosphate from 1-deoxy-D-xylulose 5-phosphate
Step 1 of 6: 1-deoxy-D-xylulose 5-phosphate reductoisomerase, gene dxr (CCA_00441), UniProt Q823G9, EC 1.1.1.267
  1-deoxy-D-xylulose 5-phosphate + NADPH + H(+) => 2-C-methyl-D-erythritol 4-phosphate + NADP(+) [RHEA:13717]
  Cofactors: Mg(2+), Mn(2+)
  Function: Catalyzes the NADPH-dependent rearrangement and reduction of 1-deoxy-D-xylulose-5-phosphate (DXP) to 2-C-methyl-D-erythritol 4-phosphate (MEP).
  Evidence for the pathway: by sequence model
Step 2 of 6: 2-C-methyl-D-erythritol 4-phosphate cytidylyltransferase, gene ispD (CCA_00162), UniProt Q824I4, EC 2.7.7.60
  2-C-methyl-D-erythritol 4-phosphate + CTP + H(+) = 4-CDP-2-C-methyl-D-erythritol + diphosphate [RHEA:13429]
  Function: Catalyzes the formation of 4-diphosphocytidyl-2-C-methyl-D-erythritol from CTP and 2-C-methyl-D-erythritol 4-phosphate (MEP).
  Evidence for the pathway: by sequence model
Step 3 of 6: 4-diphosphocytidyl-2-C-methyl-D-erythritol kinase, gene ispE (CCA_00815), UniProt Q821X0, EC 2.7.1.148
  4-CDP-2-C-methyl-D-erythritol + ATP = 4-CDP-2-C-methyl-D-erythritol 2-phosphate + ADP + H(+) [RHEA:18437]
  Evidence for the pathway: by sequence model
Step 4 of 6: 2-C-methyl-D-erythritol 2,4-cyclodiphosphate synthase, gene ispF (CCA_00195), UniProt Q824F7, EC 4.6.1.12
  4-CDP-2-C-methyl-D-erythritol 2-phosphate = 2-C-methyl-D-erythritol 2,4-cyclic diphosphate + CMP [RHEA:23864]
  Cofactors: a divalent metal cation
  Evidence for the pathway: by sequence model
Step 5 of 6: 4-hydroxy-3-methylbut-2-en-1-yl diphosphate synthase (flavodoxin), gene ispG (CCA_00423), UniProt Q823I7, EC 1.17.7.3
  (2E)-4-hydroxy-3-methylbut-2-enyl diphosphate + oxidized [flavodoxin] + H2O + 2 H(+) = 2-C-methyl-D-erythritol 2,4-cyclic diphosphate + reduced [flavodoxin] [RHEA:43604]
  Cofactors: [4Fe-4S] cluster
  Function: Converts 2C-methyl-D-erythritol 2,4-cyclodiphosphate (ME-2,4cPP) into 1-hydroxy-2-methyl-2-(E)-butenyl 4-diphosphate.
  Evidence for the pathway: by sequence model
Step 6 of 6: 4-hydroxy-3-methylbut-2-enyl diphosphate reductase, gene ispH (CCA_00744), UniProt Q822D9, EC 1.17.7.4
  isopentenyl diphosphate + 2 oxidized [2Fe-2S]-[ferredoxin] + H2O = (2E)-4-hydroxy-3-methylbut-2-enyl diphosphate + 2 reduced [2Fe-2S]-[ferredoxin] + 2 H(+) [RHEA:24488]
  dimethylallyl diphosphate + 2 oxidized [2Fe-2S]-[ferredoxin] + H2O = (2E)-4-hydroxy-3-methylbut-2-enyl diphosphate + 2 reduced [2Fe-2S]-[ferredoxin] + 2 H(+) [RHEA:24825]
  Cofactors: [4Fe-4S] cluster
  Function: Catalyzes the conversion of 1-hydroxy-2-methyl-2-(E)-butenyl 4-diphosphate (HMBPP) into a mixture of isopentenyl diphosphate (IPP) and dimethylallyl diphosphate (DMAPP). Acts in the terminal step of the DOXP/MEP pathway for isoprenoid precursor biosynthesis.
  Evidence for the pathway: by sequence model
